Structures and Proteins in Host Cell Cytosol Uptake

Organism: Plasmodium falciparum 3D7
Source: Malaria Parasite Metabolic Pathways (MPMP)

Proteins in the map:
- PF3D7_0104300: ubiquitin carboxyl-terminal hydrolase 1, putative
- PF3D7_0216400: vacuolar protein sorting-associated protein 45, putative
- PF3D7_0420300: AP2 domain transcription factor
- PF3D7_0934400: AP2 domain transcription factor, putative
- PF3D7_1107800: AP2 domain transcription factor, putative
- PF3D7_1222400: AP2 domain transcription factor
- PF3D7_1239200: transcription factor with AP2 domain(s)
- PF3D7_1305200: AP2 domain transcription factor, putative
- PF3D7_1310600: ras-related protein Rab-5B secretory complex protein 61 alpha
- PF3D7_1343700: kelch protein K13

Category: Physiology > Hemoglobin digestion in the food vacuole
